# essQ-ydfR-rrrQ-rzpQ-rzoQ

Organism: Escherichia coli K-12 MG1655
Source: RegulonDB 14.5
Location: 1639030-1640585, reverse strand
Promoter sequences: the transcription start is the capital letter

Genes in order:
1. essQ (b1556): Qin prophage; putative prophage lysis protein EssQ
2. ydfR (b1555): Qin prophage; protein YdfR
3. rrrQ (b1554): Qin prophage; putative lysozyme
4. rzoQ (b4689): Qin prophage; putative lipoprotein RzoQ
5. rzpQ (b1553): Qin prophage; DUF2514 domain-containing protein RzpQ

Transcription units:
- essQ, ydfR, rrrQ, rzoQ, rzpQ. Weak evidence.
